Hnmt (MGI:MGI:2153181)
Organism: Mus musculus
Type: Gene Ontology causal activity model

Annotated activities:
- Hnmt has N-methyltransferase activity; directly negatively regulates (-) histamine receptor activity (part of chemical synaptic transmission; small-molecule activator (+) histamine); input histamine [direct assay, mutant phenotype: PMID 11475331, PMID 29162912]